BLOC1S6: pathway-derived functional interactions
Reactome functional interaction network. Organism: Homo sapiens.

BLOC1S6 is functionally linked, without direction, to [same complex, shared input] BLOC1S1, BLOC1S3, BLOC1S4, DTNBP1, NAPA, TXNDC5.